CDP-glucose 4,6-dehydratase
EC 4.2.1.45
Class: Lyases > Carbon-oxygen lyases > Hydro-lyases
Systematic name: CDP-glucose 4,6-hydro-lyase (CDP-4-dehydro-6-deoxy-D-glucose-forming)
Also called: cytidine diphosphoglucose oxidoreductase; CDP-glucose 4,6-hydro-lyase

## Reaction
* CDP-glucose = CDP-4-dehydro-6-deoxy-D-glucose + H2O

## Reactions in KEGG
* CDP-glucose <=> CDP-4-dehydro-6-deoxy-D-glucose + H2O (R02426)

## Substrates
* CDP-glucose

## Products
* CDP-4-dehydro-6-deoxy-D-glucose; H2O

## Pathways
* O-Antigen nucleotide sugar biosynthesis (map00541)
* Metabolic pathways (map01100)

## Comment
* Requires bound NAD+.

## Orthologs
* CDP-glucose 4,6-dehydratase (rfbG, K01709)

## History
* EC 4.2.1.45 created 1972

## References
* Hey AE and Elbein AD. Biosynthesis of tyvelose. The purification and properties of cytidine diphosphate D-glucose oxidoreductase. J Biol Chem 241:5473-8 (1966) PMID:4380946
* Matsuhashi S et al. Enzymatic synthesis of cytidine diphosphate 3,6-dideoxyhexoses. 3. Cytidine diphosphate D-glucose oxidoreductase. J Biol Chem 241:4283-7 (1966) PMID:4288651
* Melo A et al. The mechanism of 6-deoxyhexose synthesis. I. Intramolecular hydrogen transfer catalyzed by deoxythymidine diphosphate D-glucose oxidoreductase. J Biol Chem 243:1467-74 (1968) PMID:4869560
